Equation: 3beta-hydroxy-5beta-pregnane-20-one + NADP(+) = 5beta-pregnan-3,20-dione + NADPH + H(+)
Left side:
- 3beta-hydroxy-5beta-pregnane-20-one [3β-hydroxy-5β-pregnan-20-one]: CHEBI:16229; formula C21H34O2, charge 0; SMILES CC(=O)[C@H]1CC[C@H]2[C@@H]3CC[C@@H]4C[C@@H](O)CC[C@]4(C)[C@H]3CC[C@]12C
- NADP(+) [NADP(3−)]: CHEBI:58349; formula C21H25N7O17P3, charge -3; SMILES NC(=O)c1ccc[n+]([C@@H]2O[C@H](COP(=O)([O-])OP(=O)([O-])OC[C@H]3O[C@@H](n4cnc5c(N)ncnc54)[C@H](OP(=O)([O-])[O-])[C@@H]3O)[C@@H](O)[C@H]2O)c1
Right side:
- 5beta-pregnan-3,20-dione [5β-pregnane-3,20-dione]: CHEBI:30154; formula C21H32O2, charge 0; SMILES CC(=O)[C@H]1CC[C@H]2[C@@H]3CC[C@@H]4CC(=O)CC[C@]4(C)[C@H]3CC[C@]12C
- NADPH [NADPH(4−)]: CHEBI:57783; formula C21H26N7O17P3, charge -4; SMILES NC(=O)C1=CN([C@@H]2O[C@H](COP(=O)([O-])OP(=O)([O-])OC[C@H]3O[C@@H](n4cnc5c(N)ncnc54)[C@H](OP(=O)([O-])[O-])[C@@H]3O)[C@@H](O)[C@H]2O)C=CC1
- H(+) [hydron]: CHEBI:15378; formula H, charge 1; SMILES [H+]
Reaction SMILES (left to right): [H][C@]12CC[C@]3([H])[C@]([H])(CC[C@@]4(C)[C@@]3([H])CC[C@]4([H])C(C)=O)[C@@]1(C)CC[C@H](O)C2.NC(=O)C1=CC=C[N+]([C@@H]2O[C@H](COP(=O)([O-])OP(=O)([O-])OC[C@H]3O[C@@H](N4C=NC5=C4N=CN=C5N)[C@H](OP(=O)([O-])[O-])[C@@H]3O)[C@@H](O)[C@H]2O)=C1>>[H][C@]12CC[C@]3([H])[C@]([H])(CC[C@]4(C)[C@@H](C(C)=O)CC[C@@]34[H])[C@@]1(C)CCC(=O)C2.NC(=O)C1=CN([C@@H]2O[C@H](COP(=O)([O-])OP(=O)([O-])OC[C@H]3O[C@@H](N4C=NC5=C4N=CN=C5N)[C@H](OP(=O)([O-])[O-])[C@@H]3O)[C@@H](O)[C@H]2O)C=CC1.[H+]
Status: approved, chemically balanced.
Specific form of: a 3beta-hydroxysteroid + NADP(+) = a 3-oxosteroid + NADPH + H(+) (RHEA:34787)

Enzymes curated in Swiss-Prot (6 proteins, 4 organisms):
- Homo sapiens (Human): AKR1C1 (Q04828; physiological direction right-to-left; experimental; PMID:10998348); DHRS4 (Q9BTZ2; physiological direction right-to-left; experimental; PMID:18571493, PMID:19056333, PMID:23128527)
- Macaca fascicularis (Crab-eating macaque) (Cynomolgus monkey): AKR1C1 (Q95JH7; physiological direction right-to-left; by similarity)
- Macaca fuscata fuscata (Japanese macaque): AKR1C1 (Q95JH6; physiological direction right-to-left; by similarity)
- Pongo abelii (Sumatran orangutan) (Pongo pygmaeus abelii): DHRS4 (Q5RCF8; physiological direction right-to-left; by similarity); AKR1C1 (Q5REQ0; physiological direction right-to-left; by similarity)

Literature: PMID:10998348

Enzyme classification: EC 1.1.1.277, 3beta-hydroxy-5beta-steroid dehydrogenase
Gene Ontology function: GO:0033703 3-beta-hydroxy-5-beta-steroid dehydrogenase (NADP+) activity
Cross-references: MetaCyc 1.1.1.277-RXN; KEGG R06166
Comment: Published in: Stuhlemmer, U. and Kreis, W. Cardenolide formation and activity of pregnane-modifying enzymes in cell suspension cultures, shoot cultures and leaves of Digitalis lanata. Plant Physiol. Biochem., 34, (1996) 85-91. Seitz, H.U. and Gaertner, D.E. Enzymes in cardenolide-accumulating shoot cultures of Digitalis purpurea. Plant Cell Tissue Organ. Cult., 38, (1994) 337-344. Lindemann, P. and Luckner, M. Biosynthesis of pregnane derivatives in somatic embryos of Digitalis lanata. Phytochemistry, 46, (1997) 507-513.
Rhea entry RHEA:22944.
